Type: protein
Organism: Homo sapiens

Curated causal relations that act on it:
1. MAPK8 (Mitogen-activated protein kinase 8) up-regulates [this protein] by phosphorylation at Ser587 (YLRPRIPsPIGFTPG), Ser374 (GLEQAILsPGQNSGN), Ser513 (NLESHLMsPAEIPGQ), Ser752 (PSADRDSsPTTNSKL), Ser301 (DAVLPEQsPGDFDFN), Ser693 (ASITSMLsPSFTPTS).
  Evidence (PMID 22966201; Homo sapiens): Identification of 4e-t phosphorylation sites regulated by jnk. identification of these residues as phosphorylation sites (ser301, ser374, ser513, ser587, ser693, and ser752) was obtained by ms/ms sequencing, these results demonstrate that jnk activity is required to stimulate the assembly of pbs in response to oxidative stress.

Regulated entity: EIF4ENIF1
Identifier: Q9NRA8
Protein name: Eukaryotic translation initiation factor 4E transporter